Glutamate biosynthesis in Acetobacter pomorum
Subsystem of Ankrah2021 - Genome scale metabolic model of Drosophila gut microbe Acetobacter pomorum (BioModels MODEL2002040003), a genome-scale metabolic model of Acetobacter pomorum. It holds 1 reaction and 2 genes.

- 2-Oxoglutarate + L-Glutamine + H+ + NADPH => 2 L-Glutamate + NADP+ in the cytoplasm. Glutamate synthase (NADPH) (EC 1.4.1.13), encoded by ApDm4_1024 and ApDm4_1025.

Genes: ApDm4_1024, ApDm4_1025